Model of reaction schemes showing possible ADP-ribosylation and deacetylation outcomes of the sirtuin reaction

Organism: Plasmodium falciparum 3D7
Source: Malaria Parasite Metabolic Pathways (MPMP)

Category: Genetic Information Processing > Histones and their modifications

Proteins in the map:
- Histone deacetylase Sirtuin (EC 3.5.1.98): PF3D7_1314300 (macro domain-containing protein, putative)
- Histone deacetylase sirtuin (EC 3.5.1.98): PF3D7_1328800 (transcriptional regulatory protein sir2a); PF3D7_1451400 (transcriptional regulatory protein sir2b)
